Olfr1180 (MGI:MGI:3031014)
GO-CAM causal activity model. Organism: Mus musculus.

Annotated activities:
- Or4p19 acts causally upstream of or within G protein-coupled receptor signaling pathway [sequence alignment: PMID 14611657]
- Or4p19 acts causally upstream of or within sensory perception of smell [sequence alignment: PMID 14611657]
- Or4p19 has olfactory receptor activity [sequence alignment: PMID 14611657]
Other statements:
- Or4p19 (located in membrane) [sequence alignment: PMID 14611657]